Organisms with evidence: Panicum miliaceum, Homo sapiens, Pseudoalteromonas translucida TAC125, Rattus norvegicus, Sus scrofa, Methanocaldococcus jannaschii, Saccharomyces cerevisiae, Saccharolobus solfataricus, Escherichia coli str. K-12 substr. MG1655, Arabidopsis thaliana, Methylorubrum extorquens AM1, Medicago sativa, Mytilus trossulus, Mycobacterium tuberculosis H37Rv, Triticum aestivum, Ascaris suum, Lacticaseibacillus casei, Pyrococcus furiosus, Zea mays, Methanothermobacter thermautotrophicus str. Delta H, Flaveria bidentis, Parasynechococcus marenigrum WH 8102
Source: MetaCyc

Steps:
1. oxaloacetate + L-glutamate <=> L-aspartate + 2-oxoglutarate (EC 2.6.1.1)
   enzyme: aspartate transaminase [Panicum miliaceum], encoded by AAT2 (Q42391); located in cytosol
   enzyme: aspartate aminotransferase [Homo sapiens], encoded by GOT2 (P00505); located in mitochondrion
   enzyme: aspartate aminotransferase, gene not recorded
   follows step 3, 10
2. L-aspartate => L-aspartate [out]
   no enzyme is linked to this step in the database
3. L-aspartate + 2-oxoglutarate <=> oxaloacetate + L-glutamate (EC 2.6.1.1)
   enzyme: aspartate aminotransferase [Pseudoalteromonas haloplanktis], encoded by aspC (Q3IED5)
   enzyme: aspartate transaminase [Rattus norvegicus], encoded by Got1 (P13221)
   enzyme: aspartate aminotransferase [Sus scrofa], encoded by GOT1 (P00503); cofactors: pyridoxal 5'-phosphate; inhibited by glutarate, maleate, succinate, adipate; located in cytosol
   enzyme: aspartate transaminase [Panicum miliaceum], encoded by AAT3 (Q43305); located in mitochondrion
   enzyme: aspartate aminotransferase [Methanocaldococcus jannaschii], encoded by serC (MJ0959)
   enzyme: aspartate aminotransferase [Saccharomyces cerevisiae], encoded by AAT2 (YLR027C); cofactors: pyridoxal 5'-phosphate
   enzyme: aspartate aminotransferase [Homo sapiens], encoded by GOT1 (P17174); located in cytosol
   enzyme: aspartate aminotransferase [Sulfolobus solfataricus], encoded by aspB-2 (SSO0897); cofactors: pyridoxal 5'-phosphate; inhibited by sodium tetrahydridoborate
   enzyme: aspartate transaminase [Escherichia coli], encoded by aspC (b0928); cofactors: pyridoxal 5'-phosphate; inhibited by (S)-4-amino-4,5-dihydro-2-thiophenecarboxylate, maleate (competitive), 2-methylaspartate (allosteric); located in cytosol
   enzyme: aspartate aminotransferase, gene not recorded
   follows step 1
4. oxaloacetate + NADH + H+ <=> (S)-malate + NAD+ (EC 1.1.1.37)
   enzyme: malate dehydrogenase [Arabidopsis thaliana], encoded by AT5G09660 (At5g09660), AT1G53240 (At1g53240), AT2G22780 (At2g22780)
   enzyme: malate dehydrogenase (NAD-linked) [Methylobacterium extorquens], encoded by mdh (MexAM1_META1p1537)
   enzyme: malate dehydrogenase (NAD) [Arabidopsis thaliana], encoded by At3G47520 (At3g47520); located in chloroplast
   enzyme: malate dehydrogenase (NAD) [Medicago sativa], encoded by cMDH (O48905); located in cytosol
   enzyme: malate dehydrogenase [Sus scrofa], encoded by MDH1 (P11708)
   enzyme: malate dehydrogenase [Mytilus trossulus], encoded by cmdh (Q3S893)
   enzyme: malate dehydrogenase [Mycobacterium tuberculosis], encoded by mdh (Rv1240)
   enzyme: malate dehydrogenase [Homo sapiens], encoded by MDH1 (P40925)
   enzyme: malate dehydrogenase (NAD), gene not recorded
   enzyme: malate dehydrogenase [Triticum aestivum], encoded by cyMDH (A3KLL4); located in cytosol
   enzyme: malate dehydrogenase [Escherichia coli], encoded by mdh (b3236); located in membrane, cytosol
   enzyme: malate dehydrogenase, gene not recorded
   enzyme: malate dehydrogenase [Homo sapiens], encoded by MDH2 (P40926); located in mitochondrial lumen
   follows step 10
5. (S)-malate + NAD+ => pyruvate + CO2 + NADH (EC 1.1.1.38)
   enzyme: malic enzyme (NAD), gene not recorded; cofactors: Mn2+; activated by acetyl-CoA, coenzyme A
   enzyme: NAD+-dependent malate dehydrogenase [Ascaris suum], encoded by M81055 (P27443); cofactors: Mn2+, Mg2+; activated by fumarate, oxalate; inhibited by Cd2+, diethylpyrocarbonate, diacetyl, 4,4'-dithiodipyridine, N-ethylmaleimide, 5,5'-dithio-bis-2-nitrobenzoate, oxalate
   enzyme: malate dehydrogenase, NAD-requiring [Escherichia coli], encoded by maeA (b1479); cofactors: Mn2+; activated by L-aspartate (allosteric); inhibited by coenzyme A (allosteric), NAD+ (uncompetitive), ATP, (S)-malate (uncompetitive), oxaloacetate, acetyl-CoA (allosteric); located in cytosol
   enzyme: malic enzyme (NAD), gene not recorded
   enzyme: malate dehydrogenase [Saccharomyces cerevisiae], encoded by MAE1 (YKL029C)
   enzyme: malate dehydrogenase (oxaloacetate-decarboxylating) [Lactobacillus casei], encoded by maeE
6. pyruvate + L-glutamate <=> L-alanine + 2-oxoglutarate (EC 2.6.1.2)
   enzyme: alanine:2-oxoglutarate aminotransferase [Arabidopsis thaliana], encoded by AOAT1 (At1g23310), AOAT2 (At1g70580)
   enzyme: alanine transaminase, gene not recorded
   enzyme: glutamate—pyruvate aminotransferase [Escherichia coli], encoded by alaA (b2290), alaC (b2379); located in cytosol
   enzyme: alanine aminotransferase [Homo sapiens], encoded by GPT (P24298); cofactors: pyridoxal 5'-phosphate; located in cytosol
   enzyme: L-alanine:2-oxoglutarate aminotransferase [Arabidopsis thaliana], encoded by TAA1 (At1g70560); located in cytoplasm
   enzyme: glutamate—pyruvate aminotransferase, gene not recorded (protein glutamate—pyruvate aminotransferase AlaB)
   enzyme: alanine aminotransferase [Pyrococcus furiosus], encoded by aat (Q9P9M8)
   enzyme: alanine transaminase [Panicum miliaceum], encoded by AlaAT-2 (P34106)
   enzyme: alanine aminotransferase [Homo sapiens], encoded by GPT2 (Q8TD30); located in cytosol
   enzyme: alanine aminotransferase [Escherichia coli], encoded by alaB
   follows step 8
7. L-alanine => L-alanine [out]
   enzyme: L-alanine translocation, gene not recorded
8. 2-oxoglutarate + L-alanine <=> L-glutamate + pyruvate (EC 2.6.1.2)
   enzyme: alanine transaminase [Panicum miliaceum], encoded by AlaAT-2 (P34106)
   enzyme: alanine transaminase, gene not recorded
   follows step 6
9. pyruvate + phosphate + ATP <=> H+ + phosphoenolpyruvate + AMP + diphosphate (EC 2.7.9.1)
   enzyme: pyruvate phosphate dikinase, gene not recorded
   enzyme: pyruvate, phosphate dikinase [Zea mays], encoded by pdk1; located in chloroplast
   follows step 5
10. phosphoenolpyruvate + hydrogencarbonate => phosphate + oxaloacetate (EC 4.1.1.31)
   enzyme: phosphoenolpyruvate carboxylase, gene not recorded
   enzyme: phosphoenolpyruvate carboxylase [Arabidopsis thaliana], encoded by PPC3 (At3g14940); located in cytosol
   enzyme: phosphoenolpyruvate carboxylase, gene not recorded; cofactors: Mg2+; activated by β-D-glucose 6-phosphate (allosteric), glycine (allosteric); inhibited by (S)-malate (allosteric), L-aspartate (allosteric)
   enzyme: phosphoenolpyruvate carboxylase [Methanothermobacter thermautotrophicus], encoded by ppcA (MTH_943); activated by Mg2+ (allosteric); inhibited by GTP, L-aspartate, ATP, potassium chloride, sodium chloride, ADP
   enzyme: phosphoenolpyruvate carboxylase [Methylobacterium extorquens], encoded by ppcA (MexAM1_META1p1732)
   enzyme: phosphoenolpyruvate carboxylase, gene not recorded; activated by phosphate
   enzyme: phosphoenolpyruvate carboxylase [Escherichia coli], encoded by ppc (b3956); cofactors: Mg2+; activated by dioxane, acetyl-CoA (allosteric), β-D-fructose 1,6-bisphosphate (allosteric), GTP (allosteric), CDP, CMP, an alcohol; inhibited by L-aspartate (allosteric), (S)-malate (allosteric), (RS)-phosphomalate, phospholactate (competitive); located in cytosol
   enzyme: phosphoenolpyruvate carboxylase [Zea mays], encoded by pep1; located in cytoplasm
11. CO2 + H2O <=> hydrogencarbonate + H+ (EC 4.2.1.1)
   enzyme: β-carbonic anhydrase [Flaveria bidentis], encoded by CA3 (Q84Y09); cofactors: Zn2+
   enzyme: carbonic anhydrase [Methanothermobacter thermautotrophicus], encoded by cab (Q50565); cofactors: Zn2+
   enzyme: carbonic anhydrase [Escherichia coli], encoded by can (b0126); cofactors: Zn2+; located in cytosol
   enzyme: carbonate dehydratase [Arabidopsis thaliana], encoded by CA1 (At3g01500); located in chloroplast
   enzyme: carbonic anhydrase [Homo sapiens], encoded by CA1 (P00915); located in extracellular space, cytoplasm
   enzyme: carbonic anhydrase [Escherichia coli], encoded by cynT (b0339); cofactors: Zn2+; inhibited by acetazolamide, cyanate; located in cytosol
   enzyme: carbonate dehydratase [Zea mays], encoded by CA2
   enzyme: carbonate dehydratase [Parasynechococcus marenigrum WH 8102], encoded by ndhA (SYNW2274), ndhB (SYNW1873), ndhC (SYNW0207), ndhE (Q7U405), ndhH (SYNW2299), ndhI (SYNW2273), ndhJ (SYNW0209), ndhK (SYNW0208), ndhL (SYNW1521), ndhM (SYNW2258), ndhN (SYNW2066); located in thylakoid membrane
   enzyme: carbonate dehydratase [Parasynechococcus marenigrum WH 8102], encoded by ndhG (Q7U404); located in inner membrane (sensu Gram-negative Bacteria)
   enzyme: carbonate dehydratase [Parasynechococcus marenigrum WH 8102], encoded by ndhO (SYNW2219); located in thylakoid membrane, inner membrane (sensu Gram-negative Bacteria)
   enzyme: carbonate dehydratase [Parasynechococcus marenigrum WH 8102], encoded by ndhD4 (Q7U5J4), ndhF4 (Q7U5J3); located in membrane
   enzyme: carbonate dehydratase [Parasynechococcus marenigrum WH 8102], encoded by cupB (Q7U5J5)

Genes (59): AAT2, GOT2, aspC, Got1, GOT1, AAT3, serC, aspB-2, AT5G09660, mdh, At3G47520, cMDH, MDH1, cmdh, AT1G53240, cyMDH, AT2G22780, MDH2, M81055, maeA, MAE1, maeE, AOAT1, alaA, GPT, TAA1, aat, AlaAT-2, alaC, GPT2, AOAT2, alaB, pdk1, PPC3, ppcA, ppc, pep1, CA3, cab, can, CA1, cynT, CA2, ndhA, ndhB, ndhC, ndhE, ndhG, ndhH, ndhI, ndhJ, ndhK, ndhL, ndhM, ndhN, ndhO, ndhD4, ndhF4, cupB

This is the pathway C4 photosynthetic carbon assimilation cycle, NAD-ME type

Identifier: PWY-7115
Synonyms: C4 photosynthesis, NAD-ME type
Pathway class: Photosynthesis
Expected taxonomic range: Viridiplantae
Expected taxonomic range: Viridiplantae
